Caption: (A) DNA methylation. Methylation of cytosine at position 5 is carried out by DNMTs (DNMT1, DNMT3a and DNMT3b), and inactivation of this methyl group by hydroxymethylation is carried out by the TET enzymes. Names in blue color indicate repression and red color indicates activation of gene expression. (B) Histone PTMs. Only the PTMs catalyzed by the PcG and TrxG complexes (methylation, ubiquitination) or associated (acetylation) with TrxG-dependent PTMs are shown. Histone PTM in blue = PTM associated with gene repression; histone PTM in red = PTM associated with gene activation. (C) miRNAs. The pathway leading to miRNA production is outlined and the fact that miRNAs silence mRNA expression by inducing either mRNA degradation or translational repression is emphasized. (D) Long intergenic noncoding RNAs. Two mechanisms of lincRNA action are depicted. In one of them, lincRNAs modify gene expression by serving as landing pads for transcription factors that either repress or activate transcription. The other mechanism consists of lincRNAs directing the organization of chromatin states to specific genomic regions involved in gene regulation. DNMTs = DNA methyltransferases, TETs = ten eleven translocation (dioxygenase) enzymes; H = histone; Pasha = nuclear protein that is part of the microprocessor complex required for miRNA processing. Pasha associates with the RNA III enzyme Drosha. Drosha = RNA III enzyme that cleaves pri-miRNA (the primary transcript of miRNAs) to precursor (pre)-miRNA, which contains a stem-loop structure; Dicer = endoribonuclease that cleaves pre-miRNA into 20–25 mer double-stranded miRNAs; TRBP = human immunodeficiency virus transactivating response RNA-binding protein; it recruits Dicer to Ago2 for miRNA processing; Ago2 = Argonaut 2, the catalytic component of RISC; RISC = RNA induced silencing complex; Pol II = RNA polymerase 2; TF = transcription factor; CRC = chromatin remodeling complex.
Paper: Epigenetic regulation of female puberty. Alejandro Lomniczi, et al. Front Neuroendocrinol. 2015 Jan;36:90-107. PMC6824271, Fig. 3
Pathway figure: Modes of epigenetic regulation
